AMP biosynthesis via de novo pathway in Cupriavidus metallidurans (strain ATCC 43123 / DSM 2839 / NBRC 102507 / CH34) (Ralstonia metallidurans)

Class: Purine metabolism

Sub-pathway: AMP from IMP
Step 1 of 2: Adenylosuccinate synthetase, gene purA (Rmet_2096), UniProt Q1LLK1, EC 6.3.4.4
  IMP + L-aspartate + GTP = N(6)-(1,2-dicarboxyethyl)-AMP + GDP + phosphate + 2 H(+) [RHEA:15753]
  Cofactors: Mg(2+)
  Location: Cytoplasm
  Evidence for the pathway: by sequence model
